GSE1 (Homo sapiens): relations recorded in Comparative Toxicogenomics Database
Gene-to-gene relations here were derived automatically, often by joining two papers through a shared chemical. They need not mean that one gene acts on the other.

GSE1 has its expression controlled by NOG [PMID 27188386]; TGFB1 [PMID 30165855].
GSE1 is affected by 17beta-estradiol [PMID 23019147, 30165855, 32145629]; 2,3,7,8-tetrachlorodibenzodioxine [PMID 20106945, 21632981, 26238291, 34747641]; Arsenic [PMID 25304211]; FR900359 [PMID 37730182]; S-(1,2-dichlorovinyl)-L-cysteine [PMID 33725128]; acrolein [PMID 32699268]; aflatoxin B1 [PMID 30157460]; all-trans-retinoic acid [PMID 16169686, 20488242, 21934132, 33167477]; alpha-pinene [PMID 32699268]; benzo[a]pyrene [PMID 20713471, 22316170, 26238291, 27901495, 30157460]; bisphenol A [PMID 25181051, 29275510, 32156529]; caffeine [PMID 35688186]; cisplatin [PMID 27594783]; copper(II) sulfate [PMID 19549813]; coumarin [PMID 35688186]; diazinon [PMID 22964155]; dicrotophos [PMID 28302478]; dorsomorphin [PMID 27188386]; doxorubicin [PMID 29803840]; entinostat [PMID 26272509, 27188386]; lead(0) [PMID 28903495]; leflunomide [PMID 28988120]; methylmercury chloride [PMID 23179753, 26272509, 27188386]; nickel sulfate [PMID 22714537]; ozone [PMID 32699268].
GSE1 is affected by paracetamol [PMID 21420995]; quercetin [PMID 21632981]; rigosertib [PMID 22351695]; sunitinib [PMID 31533062]; valproic acid [PMID 25979313, 29154799]; volatile organic compound [PMID 32699268]; vorinostat [PMID 27188386].